Naa25: innate immunity interactions
Curated in InnateDB. Organism: Mus musculus.

Eed interacts with Naa25 (physical association). coimmunoprecipitation, stem cell, embryo, PMID 24457600; affinity chromatography technology, PMID 24457600